Possible Homo sapiens genes, matched automatically to the figure's text: ACE, IRF3, TBK1, MAVS, IRF7
Possible Mus musculus genes, matched automatically to the figure's text: Ace, Irf3, Tbk1, Mavs, Irf7

Caption: Post-translational modifications of proteins in cytosolic RNA sensing signaling. An overview of cytosolic RNA sensing signaling. Reported post-translational modifications on each RNA sensing signaling pathway member are earmarked by indicated icons. The cartoon illustration is generated by BioRender.
Paper: Post-Translational Modifications of Proteins in Cytosolic Nucleic Acid Sensing Signaling Pathways. Yu Deng, et al. Front Immunol. 2022;13:898724. PMC9250978, F2
Pathway figure: Post-Translational Modifications of Proteins in Cytosolic Nucleic Acid Sensing Signaling Pathways
